Peptidoglycan biosynthesis in Rickettsia rickettsii

Class: Cell wall biogenesis

Member: Phospho-N-acetylmuramoyl-pentapeptide-transferase, gene mraY, UniProt Q9AKI9, EC 2.7.8.13
  UDP-N-acetyl-alpha-D-muramoyl-L-alanyl-gamma-D-glutamyl-meso-2,6-diaminopimeloyl-D-alanyl-D-alanine + di-trans,octa-cis-undecaprenyl phosphate = di-trans,octa-cis-undecaprenyl diphospho-N-acetyl-alpha-D-muramoyl-L-alanyl-D-glutamyl-meso-2,6-diaminopimeloyl-D-alanyl-D-alanine + UMP [RHEA:28386]
  Cofactors: Mg(2+)
  Location: Cell membrane; Multi-pass membrane protein
  Evidence for the pathway: by sequence model
Member: UDP-N-acetylmuramoyl-L-alanyl-D-glutamate--2,6-diaminopimelate ligase, gene murE, UniProt Q9AKI7, EC 6.3.2.13
  UDP-N-acetyl-alpha-D-muramoyl-L-alanyl-D-glutamate + meso-2,6-diaminopimelate + ATP = UDP-N-acetyl-alpha-D-muramoyl-L-alanyl-gamma-D-glutamyl-meso-2,6-diaminopimelate + ADP + phosphate + H(+) [RHEA:23676]
  Cofactors: Mg(2+)
  Location: Cytoplasm
  Evidence for the pathway: by sequence model
